# NCOA6
Organism: Homo sapiens
Identifier: Q14686
Protein name: Nuclear receptor coactivator 6

Regulation collected from pathway and interaction resources:
1. ALK (ALK tyrosine kinase receptor) acts on NCOA6 [PhosphoPoint, SPIKE; PMID 17145710]
2. MAPK1 (Mitogen-activated protein kinase 1) activates NCOA6 [PhosphoSite, SIGNOR, dbPTM, iPTMnet; PMID 11773444]
3. PRKDC (DNA-dependent protein kinase catalytic subunit) acts on NCOA6 [HPRD, PhosphoPoint; PMID 12519782]
4. Phosphorylation at Ser884 by MAPK1 [PhosphoSite, SIGNOR, dbPTM; PMID 11773444]
5. Binding partners, no direction known: ASH2L [HINT, IntAct; PMID 12482968, 17178841, 17500065, 17925232, 19047629, 19433796, 23870121, 33961781]; ATF2 [HPRD, InnateDB, Lit-BM-17, SPIKE; PMID 11302752, 14734562]; CEBPA [BioGRID, HPRD, InnateDB; PMID 11302752]; CREBBP [HINT, HPRD, Lit-BM-17, SPIKE; PMID 10567404, 10866662, 11158331, 12482968, 17145710]; E2F1 [HPRD, Lit-BM-17; PMID 14638867]; ESR1 [HINT, HPRD, Lit-BM-17, SPIKE; PMID 10567404, 10681503, 10866662, 11773444, 16794079, 26487511, 17145710]; ESR2 [HINT, HPRD, Lit-BM-17; PMID 11158331, 11773444, 15604093]; GHR [HPRD, SPIKE; PMID 10567404, 17145710]; HNF4A [HINT, HPRD, Lit-BM-17; PMID 18552123, 21292004, 15604093]; KMT2B [HINT, IntAct; PMID 17021013, 19047629, 19433796]; KMT2C [HINT, IntAct; PMID 12482968, 17021013, 19047629, 19433796, 23870121]; NCOA1 [HINT, Lit-BM-17; PMID 10567404, 21292004, 12482968]; NCOA6 [HINT, HPRD, Lit-BM-17, NetPath; PMID 10567404, 10866662, 17536006, 17500065, 14645241]; NR1H2 [HINT, HPRD, Lit-BM-17; PMID 11158331, 12724417, 15604093]; NR1H3 [HINT, HPRD; PMID 12724417, 15604093]; NR3C1 [HINT, HPRD, Lit-BM-17; PMID 10567404, 10866662]; PPARG [HINT, HPRD, Lit-BM-17, SPIKE; PMID 10788465, 19047629, 15604093, 24368734]; PRMT2 [HPRD, SPIKE; PMID 12039952, 17145710]; RARA [HINT, HPRD, Lit-BM-17, SPIKE; PMID 10567404, 10823961, 10866662, 11158331, 16713569]; RB1 [HPRD, Lit-BM-17, NetPath, SPIKE; PMID 14645241]; RBM14 [HPRD, SPIKE; PMID 11443112, 16713569]; RXRA [HINT, HPRD, Lit-BM-17, SPIKE; PMID 10567404, 10681503, 10866662, 11158331, 11773444, 14578865, 17145710]; SMAD2 [HPRD, SPIKE; PMID 15231748]; SMAD3 [HPRD, SPIKE; PMID 15231748]; SRC [HINT, Lit-BM-17; PMID 10567404, 10847592, 11158331]; TGS1 [HINT, HPRD; PMID 11517327, 11912212]; THRA [HINT, HPRD, Lit-BM-17, SPIKE; PMID 10567404, 10681503, 10866662, 11158331, 17145710]; THRB [HINT, HPRD, Lit-BM-17, SPIKE; PMID 10567404, 10823961, 10866662, 11158331, 11773444, 17145710]; VDR [HPRD, Lit-BM-17, SPIKE; PMID 10866662, 17145710]; WDR5 [HINT, IntAct; PMID 17021013, 17500065, 17925232, 19047629, 19433796, 23870121, 33961781]

Intercellular roles and location: intracellular
NetPath pathways: Androgen receptor (AR)